Organism: Rattus norvegicus
Source: PhosphoSitePlus regulatory sites

Modified sites with a known effect (1):
- S548 phosphorylation: AAREMLHsPLPCTGG | function: intracellular localization | note: stimulates protein oligomerization; regulation of axonal degenearion and mitochondrial transport | PMID 32968873

Protein: Sarm1 (sterile alpha and TIR motif containing 1)
UniProt: D3ZUM2
